Organism: Shewanella woodyi (strain ATCC 51908 / MS32)

Sub-pathway: CoA from (R)-pantothenate
Step 1 of 5: Pantothenate kinase, gene coaA (Swoo_4705), UniProt B1KMZ8, EC 2.7.1.33
  (R)-pantothenate + ATP = (R)-4'-phosphopantothenate + ADP + H(+) [RHEA:16373]
  Location: Cytoplasm
  Evidence for the pathway: by sequence model
Step 4 of 5: Phosphopantetheine adenylyltransferase, gene coaD (Swoo_0076), UniProt B1KL36, EC 2.7.7.3
  (R)-4'-phosphopantetheine + ATP + H(+) = 3'-dephospho-CoA + diphosphate [RHEA:19801]
  Cofactors: Mg(2+)
  Location: Cytoplasm
  Evidence for the pathway: by sequence model

Pathway: coenzyme A biosynthesis (cofactor biosynthesis) in Shewanella woodyi (strain ATCC 51908 / MS32).
